Pathway figure: This schematic illustrates a central mechanism driving autoimmune hepatitis progression, in which the stability of the deubiquitinase CYLD in macrophages acts as a critical regulatory checkpoint
Paper: Cleavage‐Resistant CYLD Protects Against Autoimmune Hepatitis. Han Liu, et al. Adv Sci (Weinh). 2026 Apr;13(19). PMC13045489, F8
Text mining of the figure suggests these Homo sapiens genes: CYLD, S100A9, TRIM25, TLR4
Text mining of the figure suggests these Mus musculus genes: Cyld, S100a9, Trim25, Tlr4, Cxcl3, Cxcl2, Cxcl1

Caption: This schematic illustrates a central mechanism driving autoimmune hepatitis progression, in which the stability of the deubiquitinase CYLD in macrophages acts as a critical regulatory checkpoint. TNFα signaling activates Caspase‐8, leading to proteolytic cleavage of CYLD at Asp215 and loss of functional full‐length CYLD. CYLD inactivation relieves its negative regulation of the MEK1/2–ERK1/2 signaling pathway, thereby sensitizing macrophages to alarmin stimulation, particularly S100A9. Sustained MAPK hyperactivation results in excessive chemokine production, which promotes neutrophil recruitment and infiltration into the liver, ultimately exacerbating hepatic inflammation and driving autoimmune hepatitis progression
